Equation: chorismate = 4-hydroxybenzoate + pyruvate
Left side:
- chorismate [chorismate(2−)]: CHEBI:29748; formula C10H8O6, charge -2; SMILES C=C(O[C@@H]1C=C(C(=O)[O-])C=C[C@H]1O)C(=O)[O-]
Right side:
- 4-hydroxybenzoate: CHEBI:17879; formula C7H5O3, charge -1; SMILES O=C([O-])c1ccc(O)cc1
- pyruvate: CHEBI:15361; formula C3H3O3, charge -1; SMILES CC(=O)C(=O)[O-]
Reaction SMILES (left to right): C=C(O[C@@H]1C=C(C(=O)[O-])C=C[C@H]1O)C(=O)[O-]>>O=C([O-])C1=CC=C(O)C=C1.CC(=O)C(=O)[O-]
Status: approved, chemically balanced.

Enzymes curated in Swiss-Prot (148 proteins, 145 organisms):
- Escherichia coli (strain K12): ubiC (P26602; experimental; PMID:11825618, PMID:8012607)
- Mycobacterium tuberculosis (strain ATCC 25618 / H37Rv): Rv2949c (P9WIC5; experimental; PMID:16210318)
- Acinetobacter baumannii (strain ATCC 17978 / DSM 105126 / CIP 53.77 / LMG 1025 / NCDC KC755 / 5377): ubiC (A3M775; by sequence model)
- Acinetobacter baylyi (strain ATCC 33305 / BD413 / ADP1): ubiC (Q6F9N7; by sequence model)
- Aeromonas hydrophila subsp. hydrophila (strain ATCC 7966 / DSM 30187 / BCRC 13018 / CCUG 14551 / JCM 1027 / KCTC 2358 / NCIMB 9240 / NCTC 8049): ubiC (A0KEP8; by sequence model)
- Aeromonas salmonicida (strain A449): ubiC (A4STB6; by sequence model)
- Albidiferax ferrireducens (strain ATCC BAA-621 / DSM 15236 / T118) (Rhodoferax ferrireducens): ubiC (Q21U27; by sequence model)
- Alcanivorax borkumensis (strain ATCC 700651 / DSM 11573 / NCIMB 13689 / SK2): ubiC (Q0VTA8; by sequence model)
- Aliivibrio fischeri (strain ATCC 700601 / ES114) (Vibrio fischeri): ubiC (Q5E206; by sequence model)
- Alkalilimnicola ehrlichii (strain ATCC BAA-1101 / DSM 17681 / MLHE-1): ubiC (Q0A5V8; by sequence model)
- Aromatoleum aromaticum (strain DSM 19018 / LMG 30748 / EbN1) (Azoarcus sp. (strain EbN1)): ubiC (Q5P5L9; by sequence model)
- Azoarcus olearius: ubiC (A1K2P0; by sequence model)
- Bartonella bacilliformis (strain ATCC 35685 / KC583 / Herrer 020/F12,63): ubiC (A1UTE7; by sequence model)
- Bartonella henselae (strain ATCC 49882 / DSM 28221 / CCUG 30454 / Houston 1) (Rochalimaea henselae): ubiC (Q6G5M1; by sequence model)
- Bartonella quintana (strain Toulouse) (Rochalimaea quintana): ubiC (Q6FZ67; by sequence model)
- Bartonella tribocorum (strain DSM 28219 / CCUG 45778 / CIP 105476 / IBS 506): ubiC (A9IWF5; by sequence model)
- Bordetella avium (strain 197N): ubiC (Q2L1H6; by sequence model)
- Bordetella bronchiseptica (strain ATCC BAA-588 / NCTC 13252 / RB50) (Alcaligenes bronchisepticus): ubiC (Q7WJH0; by sequence model)
- Bordetella parapertussis (strain 12822 / ATCC BAA-587 / NCTC 13253): ubiC (Q7WAC9; by sequence model)
- Bordetella pertussis (strain Tohama I / ATCC BAA-589 / NCTC 13251): ubiC (Q7VZD6; by sequence model)
- Burkholderia ambifaria (strain ATCC BAA-244 / DSM 16087 / CCUG 44356 / LMG 19182 / AMMD) (Burkholderia cepacia (strain AMMD)): ubiC (Q0BD35; by sequence model)
- Burkholderia cenocepacia (strain HI2424): ubiC (A0K9B9; by sequence model)
- Burkholderia lata (strain ATCC 17760 / DSM 23089 / LMG 22485 / NCIMB 9086 / R18194 / 383): ubiC (Q39E37; by sequence model)
- Burkholderia mallei (strain ATCC 23344): ubiC (Q62ID2; by sequence model)
- Burkholderia orbicola (strain AU 1054): ubiC (Q1BUR8; by sequence model)
- Burkholderia pseudomallei (strain 1710b): ubiC1 (Q3JJ81; by sequence model); ubiC2 (Q3JUM4; by sequence model)
- Burkholderia pseudomallei (strain K96243): ubiC (Q63W06; by sequence model)
- Burkholderia thailandensis (strain ATCC 700388 / DSM 13276 / CCUG 48851 / CIP 106301 / E264): ubiC (Q2SZY9; by sequence model)
- Chromohalobacter israelensis (strain ATCC BAA-138 / DSM 3043 / CIP 106854 / NCIMB 13768 / 1H11) (Chromohalobacter salexigens): ubiC (Q1QSG3; by sequence model)
- Citrobacter koseri (strain ATCC BAA-895 / CDC 4225-83 / SGSC4696): ubiC (A8AN89; by sequence model)
- Colwellia psychrerythraea (strain 34H / ATCC BAA-681) (Vibrio psychroerythus): ubiC (Q48AM0; by sequence model)
- Coxiella burnetii (strain RSA 493 / Nine Mile phase I): ubiC (Q83F94; by sequence model)
- Cronobacter sakazakii (strain ATCC BAA-894) (Enterobacter sakazakii): ubiC (A7MPN9; by sequence model)
- Cupriavidus metallidurans (strain ATCC 43123 / DSM 2839 / NBRC 102507 / CH34) (Ralstonia metallidurans): ubiC (Q1LIU6; by sequence model)
- Cupriavidus necator (strain ATCC 17699 / DSM 428 / KCTC 22496 / NCIMB 10442 / H16 / Stanier 337) (Ralstonia eutropha): ubiC (Q0K6Y1; by sequence model)
- Cupriavidus pinatubonensis (strain JMP 134 / LMG 1197) (Cupriavidus necator (strain JMP 134)): ubiC (Q46XB3; by sequence model)
- Dechloromonas aromatica (strain RCB): ubiC (Q47AZ9; by sequence model)
- Enterobacter sp. (strain 638): ubiC (A4W5F2; by sequence model)
- Erwinia tasmaniensis (strain DSM 17950 / CFBP 7177 / CIP 109463 / NCPPB 4357 / Et1/99): ubiC (B2VKA5; by sequence model)
- Escherichia coli (strain 55989 / EAEC): ubiC (B7LAY7; by sequence model)
- Escherichia coli (strain ATCC 8739 / DSM 1576 / NBRC 3972 / NCIMB 8545 / WDCM 00012 / Crooks): ubiC (B1IUL3; by sequence model)
- Escherichia coli (strain K12 / DH10B): ubiC (B1XC38; by sequence model)
- Escherichia coli (strain K12 / MC4100 / BW2952): ubiC (C5A132; by sequence model)
- Escherichia coli (strain SE11): ubiC (B6I5Q4; by sequence model)
- Escherichia coli (strain SMS-3-5 / SECEC): ubiC (B1LPK4; by sequence model)
- Escherichia coli (strain UTI89 / UPEC): ubiC (Q1R3P7; by sequence model)
- Escherichia coli O127:H6 (strain E2348/69 / EPEC): ubiC (B7UPK0; by sequence model)
- Escherichia coli O139:H28 (strain E24377A / ETEC): ubiC (A7ZUR1; by sequence model)
- Escherichia coli O157:H7: ubiC (Q8XEC3; by sequence model)
- Escherichia coli O157:H7 (strain EC4115 / EHEC): ubiC (B5Z180; by sequence model)
- Escherichia coli O17:K52:H18 (strain UMN026 / ExPEC): ubiC (B7NFY3; by sequence model)
- Escherichia coli O1:K1 / APEC: ubiC (A1AIL6; by sequence model)
- Escherichia coli O45:K1 (strain S88 / ExPEC): ubiC (B7MJ29; by sequence model)
- Escherichia coli O6:H1 (strain CFT073 / ATCC 700928 / UPEC): ubiC (Q8FB35; by sequence model)
- Escherichia coli O6:K15:H31 (strain 536 / UPEC): ubiC (Q0TA23; by sequence model)
- Escherichia coli O7:K1 (strain IAI39 / ExPEC): ubiC (B7NS03; by sequence model)
- Escherichia coli O8 (strain IAI1): ubiC (B7M7V2; by sequence model)
- Escherichia coli O81 (strain ED1a): ubiC (B7N2P6; by sequence model)
- Escherichia coli O9:H4 (strain HS): ubiC (A8A7D9; by sequence model)
- Halorhodospira halophila (strain DSM 244 / SL1) (Ectothiorhodospira halophila (strain DSM 244 / SL1)): ubiC (A1WVN0; by sequence model)
- Hamiltonella defensa subsp. Acyrthosiphon pisum (strain 5AT): ubiC (C4K6Q1; by sequence model)
- Hydrogenovibrio crunogenus (strain DSM 25203 / XCL-2) (Thiomicrospira crunogena): ubiC (Q31DN1; by sequence model)
- Idiomarina loihiensis (strain ATCC BAA-735 / DSM 15497 / L2-TR): ubiC (Q5QUP2; by sequence model)
- Klebsiella pneumoniae subsp. pneumoniae (strain ATCC 700721 / MGH 78578): ubiC (A6TGU8; by sequence model)
- Klebsiella variicola (strain 342) (Klebsiella pneumoniae): ubiC (B5XXZ3; by sequence model)
- Marinobacter nauticus (strain ATCC 700491 / DSM 11845 / VT8) (Marinobacter aquaeolei): ubiC (A1U6P4; by sequence model)
- Methylobacillus flagellatus (strain ATCC 51484 / DSM 6875 / VKM B-1610 / KT): ubiC (Q1GXB4; by sequence model)
- Methylococcus capsulatus (strain ATCC 33009 / NCIMB 11132 / Bath): ubiC (Q609A0; by sequence model)
- Mycobacterium bovis (strain ATCC BAA-935 / AF2122/97): BQ2027_MB2973C (Q7TXK6)
- Mycobacterium leprae (strain TN): ML0133 (Q9CD83)
- Mycobacterium tuberculosis (strain CDC 1551 / Oshkosh): MT3022 (P9WIC4)
- Nitrosomonas europaea (strain ATCC 19718 / CIP 103999 / KCTC 2705 / NBRC 14298): ubiC (Q82TP3; by sequence model)
- Nitrosomonas eutropha (strain DSM 101675 / C91 / Nm57): ubiC (Q0AGZ8; by sequence model)
- Nitrosospira multiformis (strain ATCC 25196 / NCIMB 11849 / C 71): ubiC (Q2Y5S2; by sequence model)
- Paraburkholderia xenovorans (strain LB400): ubiC (Q142T1; by sequence model)
- Pasteurella multocida (strain Pm70): ubiC (Q9CMB5; by sequence model)
- Pectobacterium atrosepticum (strain SCRI 1043 / ATCC BAA-672) (Erwinia carotovora subsp. atroseptica): ubiC (Q6D9I9; by sequence model)
- Pectobacterium carotovorum subsp. carotovorum (strain PC1): ubiC (C6DKC8; by sequence model)
- Photobacterium profundum (strain SS9): ubiC (Q6LVS4; by sequence model)
- Photorhabdus laumondii subsp. laumondii (strain DSM 15139 / CIP 105565 / TT01) (Photorhabdus luminescens subsp. laumondii): ubiC (Q7MZB5; by sequence model)
- Proteus mirabilis (strain HI4320): ubiC (B4EYR7; by sequence model)
- Pseudoalteromonas atlantica (strain T6c / ATCC BAA-1087): ubiC (Q15ZU0; by sequence model)
- Pseudoalteromonas translucida (strain TAC 125): ubiC (Q3IHW4; by sequence model)
- Pseudomonas aeruginosa (strain ATCC 15692 / DSM 22644 / CIP 104116 / JCM 14847 / LMG 12228 / 1C / PRS 101 / PAO1): ubiC (Q9HTK1; by sequence model)
- Pseudomonas aeruginosa (strain UCBPP-PA14): ubiC (Q02E05; by sequence model)
- Pseudomonas entomophila (strain DSM 28517 / CCUG 61470 / CECT 7985 / L48): ubiC2 (Q1I2R4; by sequence model); ubiC1 (Q1I4M5; by sequence model)
- Pseudomonas fluorescens (strain ATCC BAA-477 / NRRL B-23932 / Pf-5): ubiC (Q4K3M0; by sequence model)
- Pseudomonas fluorescens (strain Pf0-1): ubiC2 (Q3K4G4; by sequence model); ubiC1 (Q3KIF2; by sequence model)
- Pseudomonas putida (Arthrobacter siderocapsulatus): ubiC (Q9FD32; by sequence model)
- Pseudomonas putida (strain ATCC 47054 / DSM 6125 / CFBP 8728 / NCIMB 11950 / KT2440): ubiC (Q88C66; by sequence model)
- Pseudomonas savastanoi pv. phaseolicola (strain 1448A / Race 6) (Pseudomonas syringae pv. phaseolicola (strain 1448A / Race 6)): ubiC (Q48BQ6; by sequence model)
- Pseudomonas syringae pv. syringae (strain B728a): ubiC (Q4ZLB5; by sequence model)
- Pseudomonas syringae pv. tomato (strain ATCC BAA-871 / DC3000): ubiC (Q87U40; by sequence model)
- Psychrobacter arcticus (strain DSM 17307 / VKM B-2377 / 273-4): ubiC (Q4FUZ9; by sequence model)
- Psychrobacter cryohalolentis (strain ATCC BAA-1226 / DSM 17306 / VKM B-2378 / K5): ubiC (Q1QE02; by sequence model)
- Psychromonas ingrahamii (strain DSM 17664 / CCUG 51855 / 37): ubiC (A1T086; by sequence model)
- Ralstonia nicotianae (strain ATCC BAA-1114 / GMI1000) (Ralstonia solanacearum): ubiC (Q8XVQ0; by sequence model)
- Salmonella agona (strain SL483): ubiC (B5F1Q2; by sequence model)
- Salmonella arizonae (strain ATCC BAA-731 / CDC346-86 / RSK2980): ubiC (A9MH91; by sequence model)
- Salmonella choleraesuis (strain SC-B67): ubiC (Q57GZ4; by sequence model)
- Salmonella dublin (strain CT_02021853): ubiC (B5FQQ7; by sequence model)
- Salmonella enteritidis PT4 (strain P125109): ubiC (B5QZ58; by sequence model)
- Salmonella gallinarum (strain 287/91 / NCTC 13346): ubiC (B5R7T2; by sequence model)
- Salmonella heidelberg (strain SL476): ubiC (B4TDL6; by sequence model)
- Salmonella newport (strain SL254): ubiC (B4T1S8; by sequence model)
- Salmonella paratyphi A (strain AKU_12601): ubiC (B5BJV6; by sequence model)
- Salmonella paratyphi A (strain ATCC 9150 / SARB42): ubiC (Q5PL18; by sequence model)
- Salmonella paratyphi B (strain ATCC BAA-1250 / SPB7): ubiC (A9N1L2; by sequence model)
- Salmonella paratyphi C (strain RKS4594): ubiC (C0Q4D8; by sequence model)
- Salmonella schwarzengrund (strain CVM19633): ubiC (B4TQQ1; by sequence model)
- Salmonella typhi: ubiC (Q8Z1T7; by sequence model)
- Salmonella typhimurium (strain LT2 / SGSC1412 / ATCC 700720): ubiC (Q8ZKI0; by sequence model)
- Serratia proteamaculans (strain 568): ubiC (A8GKB8; by sequence model)
- Shewanella amazonensis (strain ATCC BAA-1098 / SB2B): ubiC (A1SBR9; by sequence model)
- Shewanella denitrificans (strain OS217 / ATCC BAA-1090 / DSM 15013): ubiC (Q12T34; by sequence model)
- Shewanella frigidimarina (strain NCIMB 400): ubiC (Q08A04; by sequence model)
- Shewanella loihica (strain ATCC BAA-1088 / PV-4): ubiC (A3QJG1; by sequence model)
- Shewanella oneidensis (strain ATCC 700550 / JCM 31522 / CIP 106686 / LMG 19005 / NCIMB 14063 / MR-1): ubiC (Q8EKG2; by sequence model)
- Shewanella sp. (strain ANA-3): ubiC (A0KRF0; by sequence model)
- Shewanella sp. (strain MR-4): ubiC (Q0HP10; by sequence model)
- Shewanella sp. (strain MR-7): ubiC (Q0I0H9; by sequence model)
- Shewanella sp. (strain W3-18-1): ubiC (A1RQ05; by sequence model)
- Shigella boydii serotype 18 (strain CDC 3083-94 / BS512): ubiC (B2TX77; by sequence model)
- Shigella boydii serotype 4 (strain Sb227): ubiC (Q31TU7; by sequence model)
- Shigella dysenteriae serotype 1 (strain Sd197): ubiC (Q327U6; by sequence model)
- Shigella flexneri: ubiC (Q83IP6; by sequence model)
- Shigella flexneri serotype 5b (strain 8401): ubiC (Q0SXQ6; by sequence model)
- Shigella sonnei (strain Ss046): ubiC (Q3YUU5; by sequence model)
- Sodalis glossinidius (strain morsitans): ubiC (Q2NR06; by sequence model)
- Thiobacillus denitrificans (strain ATCC 25259 / T1): ubiC (Q3SLJ3; by sequence model)
- Vibrio cholerae serotype O1 (strain ATCC 39315 / El Tor Inaba N16961): ubiC (Q9KVP6; by sequence model)
- Vibrio parahaemolyticus serotype O3:K6 (strain RIMD 2210633): ubiC (Q87KM8; by sequence model)
- Vibrio vulnificus (strain CMCP6): ubiC (Q8DD50; by sequence model)
- Vibrio vulnificus (strain YJ016): ubiC (Q7MQ88; by sequence model)
- Xanthomonas albilineans: ubiC (Q70C33; by sequence model)
- Yersinia enterocolitica serotype O:8 / biotype 1B (strain NCTC 13174 / 8081): ubiC (A1JRU5; by sequence model)
- Yersinia pestis: ubiC (Q8ZJ20; by sequence model)
- Yersinia pestis (strain Pestoides F): ubiC (A4TRU9; by sequence model)
- Yersinia pestis bv. Antiqua (strain Angola): ubiC (A9QYL0; by sequence model)
- Yersinia pestis bv. Antiqua (strain Antiqua): ubiC (Q1C0T7; by sequence model)
- Yersinia pestis bv. Antiqua (strain Nepal516): ubiC (Q1CE94; by sequence model)
- Yersinia pseudotuberculosis serotype I (strain IP32953): ubiC (Q66FH1; by sequence model)
- Yersinia pseudotuberculosis serotype IB (strain PB1/+): ubiC (B2K1U3; by sequence model)
- Yersinia pseudotuberculosis serotype O:1b (strain IP 31758): ubiC (A7FNA0; by sequence model)
- Yersinia pseudotuberculosis serotype O:3 (strain YPIII): ubiC (B1JNE7; by sequence model)

Literature: PMID:11825618, PMID:11583838, PMID:1644758, PMID:16210318, PMID:8012607

Enzyme classification: EC 4.1.3.40, chorismate lyase
Gene Ontology function: GO:0008813 chorismate lyase activity
Cross-references: EcoCyc CHORPYRLY-RXN; MetaCyc CHORPYRLY-RXN; KEGG R01302
Rhea entry RHEA:16505.
